Organism: Mus musculus
Source: MouseCyc (gene list; steps from MetaCyc)

Reaction steps:
1. L-histidine => ammonium + urocanate (EC 4.3.1.3)
2. urocanate + H2O => 4-imidazolone-5-propanoate (EC 4.2.1.49)
3. 4-imidazolone-5-propanoate + H2O => N-formimino-L-glutamate (EC 3.5.2.7)
4. N-formimino-L-glutamate + a tetrahydrofolate => 5-formimidoyltetrahydrofolate + L-glutamate (EC 2.1.2.5)
5. 5-formimidoyltetrahydrofolate + 2 H+ <=> ammonium + a 5,10-methenyltetrahydrofolate (EC 4.3.1.4)
6. a 5,10-methenyltetrahydrofolate + H2O <=> an N10-formyltetrahydrofolate + H+ (EC 3.5.4.9)

Genes (6): Hal, Uroc1, Amdhd1, Ftcd, Mthfd2, Mthfd1

The pathway described above is: histidine degradation III

Identifier: PWY-5030
Pathway class: L-histidine Degradation
Expected taxonomic range: Mammalia
